Reaction: NADH (MNXM10) + (11Z, 13Z)-icosa-11,13-dienoate (MNXM40789) = abieta-7,13-dien-18-al (MNXM490943) + NAD(+) (MNXM8) + H2O (WATER)
Not balanced or not checked.
Compounds:
- NADH (MNXM10; chebi:57945), C21H27N7O14P2, charge -2, SMILES NC(=O)C1=CN([C@@H]2O[C@H](COP(=O)([O-])OP(=O)([O-])OC[C@H]3O[C@@H](N4C=NC5=C4N=CN=C5N)[C@H](O)[C@@H]3O)[C@@H](O)[C@H]2O)C=CC1
- (11Z, 13Z)-icosa-11,13-dienoate (MNXM40789; metacycM:CPD-9792), C20H35O2, charge -1, SMILES CCCCCC/C=C\C=C/CCCCCCCCCC(=O)[O-]
- abieta-7,13-dien-18-al (MNXM490943; chebi:29509), C20H30O, charge 0, SMILES CC(C)C1=CC2=CC[C@@H]3[C@](C)(CCC[C@@]3(C)C=O)[C@H]2CC1
- NAD(+) (MNXM8; chebi:57540), C21H26N7O14P2, charge -1, SMILES NC(=O)C1=CC=C[N+]([C@@H]2O[C@H](COP(=O)([O-])OP(=O)([O-])OC[C@H]3O[C@@H](N4C=NC5=C4N=CN=C5N)[C@H](O)[C@@H]3O)[C@@H](O)[C@H]2O)=C1
- H2O (WATER; mnx:WATER), H2O, charge 0, SMILES [H]O[H]

The same reaction in each source database:
- ModelSEED: H2O + NAD + 4 H+ + Abietal = NADH + 11Z, 13Z-eicosadienoate

Names: aldehyde dehydrogenase [NAD(P)+]; ALDEHYDE-DEHYDROGENASE-NADORNOP+-RXN.c.metaexp.CPD-8693_CPD-9792_NAD_NADH; ALDH; aldehyde:NAD(P)+ oxidoreductase; aldehyde dehydrogenase [NAD(P)(+)]
EC numbers: 1.2.1.5 (aldehyde dehydrogenase [NAD(P)(+)])
Source identifiers: ModelSEED rxn36594
MetaNetX MNXR181904
